Calcium-activated (TC 1.A.1.3)
Organism: Homo sapiens
Source: UniProt family, subfamily

Members (4):
- KCNMA1, KCNT1, KCNT2, KCNU1